A drug

[Properties]
- Formula: C28H30N6OS
- Exact mass: 498.2202
- Mol weight: 498.64

[Efficacy]
- Antineoplastic (veterinary), Receptor tyrosine kinase inhibitor

[Targets]
- KIT (CD117)

[Pathways of the targets]
- MAPK signaling pathway (hsa04010)
- Pathways in cancer (hsa05200)

[Interactions]
- Drug interaction

[Class]
- Antineoplastic
- DG01918  Tyrosine kinase inhibitor
- DG01917  Receptor tyrosine kinase inhibitor

This drug is Masitinib (INN).
KEGG drug D10229

[Classification]
- Anatomical Therapeutic Chemical (ATC) classification > L ANTINEOPLASTIC AND IMMUNOMODULATING AGENTS > L01 ANTINEOPLASTIC AGENTS > L01E PROTEIN KINASE INHIBITORS > L01EX Other protein kinase inhibitors > L01EX06 Masitinib
- Drug groups > Antineoplastic > DG01918  Tyrosine kinase inhibitor > DG01917  Receptor tyrosine kinase inhibitor
- Target-based classification of drugs > Protein kinases > Receptor tyrosine kinases (RTK) > PDGFR family > KIT (CD117)

[Comment]
- ATC code: L01EX06

[Cross-references]
- CAS: 790299-79-5
- PubChem: 163312260
- PDB-CCD: G65[PDBj]
